Kinetic measurements of one enzymatic reaction
Mus musculus: enzyme, Stat1 (P42225). Source: Control mechanism of JAK/STAT signal transduction pathway (PMID 12527385).
  forward direction; tissue liver; unimolecular rate constant 0.1 s^-1, bimolecular rate constant 2e+07 M^-1 s^-1
  forward direction; tissue liver; bimolecular rate constant 5e+06 M^-1 s^-1, unimolecular rate constant 0.5 s^-1

Reaction: 2 STAT1_activated <-> ((STAT1_activated)(STAT1_activated)) (SABIO-RK)